MNXR167807: reaction in the MetaNetX namespace

Reaction: CMP + 1,2-dihexadecanoyl-sn-glycero-3-phospho-(1D-myo-inositol) + H(+) = myo-inositol + 1,2-dihexadecanoyl-sn-glycero-3-CDP
Mass and charge balanced.
Compounds:
- CMP (MNXM1103302; chebi:60377), C9H12N3O8P, charge -2, SMILES NC1=NC(=O)N([C@@H]2O[C@H](COP(=O)([O-])[O-])[C@@H](O)[C@H]2O)C=C1
- 1,2-dihexadecanoyl-sn-glycero-3-phospho-(1D-myo-inositol) (MNXM1370750; chebi:72835), C41H78O13P, charge -1, SMILES CCCCCCCCCCCCCCCC(=O)OC[C@H](COP(=O)([O-])O[C@@H]1[C@H](O)[C@H](O)[C@@H](O)[C@H](O)[C@H]1O)OC(=O)CCCCCCCCCCCCCCC
- H(+) (MNXM1; mnx:PROTON), H, charge 1, SMILES [H+]
- myo-inositol (MNXM1105941; chebi:17268), C6H12O6, charge 0, SMILES O[C@H]1[C@H](O)[C@@H](O)[C@H](O)[C@@H](O)[C@H]1O
- 1,2-dihexadecanoyl-sn-glycero-3-CDP (MNXM1363966; chebi:77190), C44H79N3O15P2, charge -2, SMILES CCCCCCCCCCCCCCCC(=O)OC[C@H](COP(=O)([O-])OP(=O)([O-])OC[C@H]1O[C@@H](N2C=CC(N)=NC2=O)[C@H](O)[C@@H]1O)OC(=O)CCCCCCCCCCCCCCC

The same reaction in each source database:
- Rhea 40411: 1,2-dihexadecanoyl-sn-glycero-3-CDP + myo-inositol = 1,2-dihexadecanoyl-sn-glycero-3-phospho-(1D-myo-inositol) + CMP + H(+)
